Caption: Proposed pathway and genes for MMA utilization as the source of carbon, energy, and nitrogen on the basis of observed mutant phenotypes of M. extorquens DM4. MMA oxidation by the NMG pathway involves GMAS (EC 1.6.5.3, encoded by gmaS), NMG synthase (EC 2.4.2.2, encoded by mgsABC), and NMG dehydrogenase (EC 1.5.99.5, encoded by mgdABCD). α-Ketoglutarate and tetrahydrofolate are abbreviated as αKG and THF, respectively. In M. extorquens DM4, GMAS is required for growth with MMA as the carbon source. In the absence of gmaS, direct oxidative deamination of glutamate by NMG synthase (hydrolase) may yield sufficient ammonium for growth (broken lines). NMG dehydrogenase catalyzes the transformation of NMG to methylene tetrahydrofolate, which subsequently enters the serine cycle for carbon assimilation into biomass or is oxidized into CO2 for energy production via enzymes encoded by mdtA, fch, ftfL, and fdh (). MMA utilization as a sole carbon and nitrogen source was shown to require the presence of both mgs and mgd (see the text).
Paper: Genes of the N-Methylglutamate Pathway Are Essential for Growth of Methylobacterium extorquens DM4 with Monomethylamine. Christelle Gruffaz, et al. Appl Environ Microbiol. 2014 Jun;80(11):3541-3550. PMC4018867, F1
Pathway figure: Proposed pathway and genes for MMA utilization as the source of carbon, energy, and nitrogen on the basis of observed mutant phenotypes of M
